L-tyrosine degradation V (reductive Stickland reaction) (MetaCyc pathway; reactions matched in BKMS-react)

1. (R)-3-(4-hydroxyphenyl)lactate + NAD+ = 3-(4-hydroxyphenyl)pyruvate + NADH + H+
   enzyme: aromatic 2-oxoacid reductase (EC 1.1.1.110); (R)-4-hydroxyphenyllactate dehydrogenase (EC 1.1.1.222); hydroxyphenylpyruvate reductase (EC 1.1.1.237) [Escherichia coli K-12 hcxB]; D-2-hydroxyacid dehydrogenase (NAD+) (EC 1.1.1.345); malate dehydrogenase (EC 1.1.1.37) [Homo sapiens MDH1, MDH2, PHGDH; Mus musculus Mdh1, Mdh2; Saccharomyces cerevisiae S288C MDH2, MDH1, MDH3; Escherichia coli K-12 mdh; Arabidopsis thaliana MDH1, MDH2, MDH3, At1g53240, At3g15020, At3g47520, PMDH1, PMDH2; Bacillus subtilis subsp. subtilis str. 168 mdh]; diiodophenylpyruvate reductase (EC 1.1.1.96)
   note: NADP+ (see R03339); natural substrates
   ids: KEGG R03337; MetaCyc 1.1.1.222-RXN_WOP,HYDROXYPHENYLPYRUVATE-REDUCTASE-RXN; SABIO-RK 3145; BRENDA BR29263_WOP,BS186997
2. (E)-4-coumaroyl-CoA + (R)-3-(4-hydroxyphenyl)lactate = 4-coumarate + (R)-3-(4-hydroxyphenyl)lactoyl-CoA
   enzyme: 3-(aryl)acryloyl-CoA:(R)-3-(aryl)lactate CoA-transferase (EC 2.8.3.17)
   note: natural substrates
   ids: MetaCyc RXN-19897; BRENDA BR52901
3. L-tyrosine + 2-oxoglutarate = 4-hydroxyphenylpyruvate + L-glutamate
   enzyme: aspartate transaminase (EC 2.6.1.1) [Homo sapiens GOT1L1, GOT1, GOT2; Mus musculus Got1l1, Got1, Got2; Saccharomyces cerevisiae S288C AAT2, AAT1; Escherichia coli K-12 aspC; Arabidopsis thaliana ASP1, ASP2, ASP3, ASP4, ASP5, PAT; Bacillus subtilis subsp. subtilis str. 168 aspB, yhdR]; alanine transaminase (EC 2.6.1.2) [Homo sapiens GPT, GPT2; Mus musculus Gpt, Gpt2; Saccharomyces cerevisiae S288C ALT1; Escherichia coli K-12 alaA, alaC; Arabidopsis thaliana ALAAT1, ALAAT2, GGAT1, GGAT2]; diiodotyrosine transaminase (EC 2.6.1.24); tryptophan transaminase (EC 2.6.1.27) [Arabidopsis thaliana ISS1, TAA1, TAR1, TAR2]; 2-aminoadipate transaminase (EC 2.6.1.39) [Homo sapiens AADAT; Mus musculus Aadat; Saccharomyces cerevisiae S288C ARO8]; branched-chain-amino-acid transaminase (EC 2.6.1.42) [Homo sapiens BCAT1, BCAT2; Mus musculus Bcat1, Bcat2; Saccharomyces cerevisiae S288C BAT1, BAT2; Escherichia coli K-12 ilvE; Arabidopsis thaliana BCAT1, BCAT2, BCAT3, BCAT5, BCAT6; Bacillus subtilis subsp. subtilis str. 168 ilvE, ilvK]; dihydroxyphenylalanine transaminase (EC 2.6.1.49); tyrosine transaminase (EC 2.6.1.5) [Homo sapiens TAT; Mus musculus Tat; Arabidopsis thaliana ISS1, TAT]; aromatic-amino-acid transaminase (EC 2.6.1.57) [Saccharomyces cerevisiae S288C ARO8, ARO9; Escherichia coli K-12 tyrB]; kynurenine-oxoglutarate transaminase (EC 2.6.1.7) [Homo sapiens AADAT, GOT2, KYAT1, KYAT3; Mus musculus Aadat, Got2, Kyat1, Kyat3; Saccharomyces cerevisiae S288C ARO9, BNA3]; glutamate-prephenate aminotransferase (EC 2.6.1.79) [Arabidopsis thaliana PAT]; histidinol-phosphate transaminase (EC 2.6.1.9) [Saccharomyces cerevisiae S288C HIS5; Escherichia coli K-12 hisC; Arabidopsis thaliana HISN6A, HISN6B; Bacillus subtilis subsp. subtilis str. 168 hisC]
   note: natural substrates
   ids: KEGG R00734; MetaCyc TYROSINE-AMINOTRANSFERASE-RXN; SABIO-RK 1097; BRENDA BR47696
4. phloretate + oxidized electron-transfer flavoprotein + H+ = 4-coumarate + reduced electron-transfer flavoprotein
   enzyme: 3-(aryl)acrylate reductase (EC 1.3.8.15)
   note: natural substrates, generic, protein
   ids: MetaCyc RXN-19888
5. (R)-3-(4-hydroxyphenyl)lactoyl-CoA = (E)-4-coumaroyl-CoA + H2O
   enzyme: phenyllactyl-CoA dehydratase (EC 4.2.1.175)
   note: natural substrates
   ids: MetaCyc RXN-19898; BRENDA BR52948
Gene names in square brackets are Swiss-Prot proteins with that EC number.